A human gene variant entry

## Variations
- mutations; OmimVar: 612222

## Networks
- Glycosaminoglycan degradation (nt06012)
- Lysosome (nt06551)

## Diseases
- Mucopolysaccharidosis type IV (H00123)

## Drugs that target it
- Elosulfase alfa: D10333<JP/US>

Name of this variant: GALNS deficiency
KEGG variant 2588v1, Homo sapiens
Type: Loss of function
Gene: GALNS  N-acetylgalactosamine-6-sulfatase isoform 1 precursor

## References
- Bidchol AM et al. GALNS mutations in Indian patients with mucopolysaccharidosis IVA. Am J Med Genet A 164A:2793-801 (2014) doi:10.1002/ajmg.a.36735
